embelin
organism not stated, Comparative Toxicogenomics Database, MeSH C010945

Embelin results in decreased activity of protein:
- NOS3, XIAP (PMID 20144727)
